Reaction catalysed:
- isopiperitenone = piperitenone
Rhea reactions: isopiperitenone = piperitenone (RHEA:21516)

This is EC 5.3.3.11, isopiperitenone Delta-isomerase.
Class: Isomerases (EC 5.-.-.-) > Intramolecular oxidoreductases (EC 5.3.-.-) > Transposing C=C bonds (EC 5.3.3.-)
Comments:
- Involved in the biosynthesis of menthol and related monoterpenes in peppermint (Mentha piperita) leaves.
